Target: TTLL4
Organism: Homo sapiens
Identifier: Q14679
Protein name: Tubulin monoglutamylase TTLL4

Regulation collected from pathway and interaction resources:
Signalling regulators without a cited paper, each acts on TTLL4: NEK5 [PhosphoSite]
AR (Androgen receptor) regulates transcription of TTLL4 [HTRIdb; PMID 20610535]
Phosphorylation at Ser912 by NEK5 [PhosphoSite]

Intercellular roles and location: intracellular